MNXR99097: Fatty-acyl-ACP hydrolase (n-C16:0)

Reaction: hexadecanoate (MNXM108) + acyl carrier protein = palmitoyl-[acyl-carrier protein] (MNXM728536) + H2O (WATER)
Not balanced or not checked.
EC numbers: 3.1.2.14 (oleoyl-[acyl-carrier-protein] hydrolase)

The same reaction in each source database:
- BiGG FA160ACPH_m (Fatty-acyl-ACP hydrolase (n-C16:0)): Acyl carrier protein + H+ + Hexadecanoate (n-C16:0) = H2O H2O + Palmitoyl-ACP (n-C16:0ACP)
- BiGG FA160ACPHi (Fatty-acyl-ACP hydrolase): Acyl carrier protein + H+ + Hexadecanoate (n-C16:0) = H2O H2O + Palmitoyl-ACP (n-C16:0ACP)
- BiGG FA160ACPHi_1 (Fatty-acyl-ACP hydrolase (n-C16:0)): Acyl carrier protein + H+ + Hexadecanoate (n-C16:0) = H2O H2O + Palmitoyl-ACP (n-C16:0ACP)
